LITAF (lipopolysaccharide induced TNF factor)
Homo sapiens, CollecTRI2

Regulator class: DNA-binding transcription factor
Content: signed links from curated resources and from text mining of abstracts (ExTRI2); counts in brackets are statements of an increase or a decrease

Activated targets (18):
- ACTA2 (actin alpha 2, smooth muscle): ExTRI2; PMID 37848750
- CASP3 (caspase 3): ExTRI2; PMID 37848750
- CDH1 (cadherin 1): ExTRI2; PMID 28713267
- CRMP1 (collapsin response mediator protein 1): ExTRI2; PMID 28097021
- FIS1 (fission, mitochondrial 1): ExTRI2; PMID 28097021
- HMOX1 (heme oxygenase 1): ExTRI2 (5 up, 0 down); PMID 28097021, 32001002, 19717790, 22415079
- IL1B (interleukin 1 beta): ExTRI2 (2 up, 0 down); PMID 26573228
- IL6 (interleukin 6): ExTRI2 (2 up, 0 down); PMID 26573228
- MMP2 (matrix metallopeptidase 2): ExTRI2; PMID 23122666
- MMP7 (matrix metallopeptidase 7): ExTRI2; PMID 23122666
- OPA1 (OPA1 mitochondrial dynamin like GTPase): ExTRI2; PMID 28097021
- PPARG (peroxisome proliferator activated receptor gamma): ExTRI2; PMID 27583776
- PPARGC1A (PPARG coactivator 1 alpha): ExTRI2 (2 up, 0 down); PMID 28097021
- RELA (RELA proto-oncogene, NF-kB subunit): ExTRI2; PMID 37848750
- SIRT3 (sirtuin 3): ExTRI2; PMID 28097021
- TNF (tumor necrosis factor): ExTRI2, NTNU Curated (18 up, 1 down); PMID 10200294, 15025820, 12655064, 15793005, 16804395, 21980379, 21984950, 18554501 and 15 more
- TNFSF15 (TNF superfamily member 15): GOA, GEREDB (2 up, 0 down); PMID 21217782, 16466659
- TRPV4 (transient receptor potential cation channel subfamily V member 4): ExTRI2; PMID 27252474

Repressed targets (5):
- BCL6 (BCL6 transcription repressor): ExTRI2 (0 up, 2 down); PMID 27764808
- BMI1 (BMI1 proto-oncogene, polycomb ring finger): ExTRI2 (0 up, 2 down); PMID 26717043
- CCL2 (C-C motif chemokine ligand 2): ExTRI2, GEREDB (1 up, 1 down); PMID 12355436, 21980379
- MMP9 (matrix metallopeptidase 9): ExTRI2; PMID 28319086
- ROCK2 (Rho associated coiled-coil containing protein kinase 2): ExTRI2; PMID 35682616

Targets with no sign in the literature, given a positive sign by the database's default rules (14):
- SIRT1 (sirtuin 1): ExTRI2; PMID 37266842
- BCL2L11 (BCL2 like 11): ExTRI2; PMID 31098771
- TNFSF10 (TNF superfamily member 10): ExTRI2; PMID 31098771
- CXCL12 (C-X-C motif chemokine ligand 12): GEREDB; PMID 12914755
- VEGFA (vascular endothelial growth factor A): ExTRI2, NTNU Curated; PMID 23414097
- SNAI1 (snail family transcriptional repressor 1): ExTRI2; PMID 28713267
- SMAD7 (SMAD family member 7): ExTRI2; PMID 31749335
- ZEB1 (zinc finger E-box binding homeobox 1): ExTRI2; PMID 28713267
- PRDM1 (PR/SET domain 1): ExTRI2; PMID 27764808
- FASLG (Fas ligand): ExTRI2; PMID 31098771
- MYC (MYC proto-oncogene, bHLH transcription factor): ExTRI2; PMID 27764808
- CSF1 (colony stimulating factor 1): ExTRI2; PMID 36077705
- MAP1LC3B (microtubule associated protein 1 light chain 3 beta): ExTRI2; PMID 23795761
- FOXO1 (forkhead box O1): ExTRI2; PMID 31098771
